Reaction: Arg-Pro-Pro-Gly-Npa + Ala-Pro-Phe-Arg = Arg-Pro-Pro-Gly-Npa-Ala-Pro-Phe-Arg + H2O
Not balanced or not checked.
Compounds:
- Arg-Pro-Pro-Gly-Npa (MNXM1099820; sabiorkM:30327)
- Ala-Pro-Phe-Arg (MNXM1099822; sabiorkM:30329)
- Arg-Pro-Pro-Gly-Npa-Ala-Pro-Phe-Arg (MNXM1099823; sabiorkM:30330)
- H2O (WATER; mnx:WATER), H2O, charge 0, SMILES [H]O[H]

The same reaction in each source database:
- SABIO-RK: H2O + Arg-Pro-Pro-Gly-Npa-Ala-Pro-Phe-Arg = Arg-Pro-Pro-Gly-Npa + Ala-Pro-Phe-Arg

Names: meprin A
EC numbers: 3.4.24.18 (meprin A)
Source identifiers: SABIO-RK 14493
MetaNetX MNXR172351
